Tap1: innate immunity interactions
Curated in InnateDB. Organism: Mus musculus.

- Atf7 interacts with Tap1 (physical association; Tap1 dna). chromatin immunoprecipitation assay, macrophage, peritoneal macrophage, PMID 26322480
- Cbx3 interacts with Tap1 (physical association; Tap1 dna). chromatin immunoprecipitation assay, macrophage, peritoneal macrophage, PMID 26322480
- Stat1 interacts with Tap1 (physical association; Tap1 dna). electrophoretic mobility supershift assay, macrophage, bone marrow, PMID 14735146; unspecified method, PMID 15240699; electrophoretic mobility shift assay, macrophage, bone marrow, PMID 14735146
- Tap1 interacts with E2f1 (physical association; Tap1 dna). chromatin immunoprecipitation assay, fibroblast, embryonic fibroblast cell line, PMID 20663889
- Tap1 interacts with Irf1 (physical association; Tap1 dna). electrophoretic mobility supershift assay, macrophage, bone marrow, PMID 14735146; unspecified method, PMID 15240699; electrophoretic mobility shift assay, macrophage, bone marrow, PMID 14735146
- Tap1 interacts with Nfkb1 (transcriptional regulation; Tap1 dna). chromatin immunoprecipitation assay, monocyte, bone marrow, PMID 21343618
- Tap1 interacts with Stat2 (physical association; Stat2 dna, Tap1 dna). chromatin immunoprecipitation assay, monocyte, bone marrow, PMID 21343618